Operon: deoR
Organism: Escherichia coli K-12 MG1655
Source: RegulonDB 14.5
Location: 881976-882734, reverse strand
Promoter sequences: the transcription start is the capital letter

Genes in order:
1. deoR (b0840): DNA-binding transcriptional repressor DeoR

Transcription units:
- deoR, from promoter deoRp. Weak evidence, PMID 16862137.
